3-dehydrotetronate 4-kinase
Rhea reaction RHEA:52556

Enzyme classification: EC 2.7.1.217, 3-dehydrotetronate 4-kinase
Equation: 3-dehydro-D-erythronate + ATP = 3-dehydro-4-O-phospho-D-erythronate + ADP + H(+)
Left side:
- 3-dehydro-D-erythronate [(R)-2,4-dihydroxy-3-oxobutanoate]: CHEBI:57958; formula C4H5O5, charge -1; SMILES O=C([O-])[C@H](O)C(=O)CO
- ATP [ATP(4−)]: CHEBI:30616; formula C10H12N5O13P3, charge -4; SMILES Nc1ncnc2c1ncn2[C@@H]1O[C@H](COP(=O)([O-])OP(=O)([O-])OP(=O)([O-])[O-])[C@@H](O)[C@H]1O
Right side:
- 3-dehydro-4-O-phospho-D-erythronate [(R)-2-hydroxy-3-oxo-4-(phosphonatooxy)butanoate(3−)]: CHEBI:136593; formula C4H4O8P, charge -3; SMILES O=C([O-])[C@H](O)C(=O)COP(=O)([O-])[O-]
- ADP [ADP(3−)]: CHEBI:456216; formula C10H12N5O10P2, charge -3; SMILES Nc1ncnc2c1ncn2[C@@H]1O[C@H](COP(=O)([O-])OP(=O)([O-])[O-])[C@@H](O)[C@H]1O
- H(+) [hydron]: CHEBI:15378; formula H, charge 1; SMILES [H+]
Reaction SMILES (left to right): O=C([O-])[C@H](O)C(=O)CO.NC1=NC=NC2=C1N=CN2[C@@H]1O[C@H](COP(=O)([O-])OP(=O)([O-])OP(=O)([O-])[O-])[C@@H](O)[C@H]1O>>O=C([O-])[C@H](O)C(=O)COP(=O)([O-])[O-].NC1=NC=NC2=C1N=CN2[C@@H]1O[C@H](COP(=O)([O-])OP(=O)([O-])[O-])[C@@H](O)[C@H]1O.[H+]
Status: approved, chemically balanced.
Cross-references: MetaCyc RXN-18594; KEGG R11707

Enzymes curated in Swiss-Prot (11 proteins, 11 organisms):
- Actinobacillus succinogenes (strain ATCC 55618 / DSM 22257 / CCUG 43843 / 130Z): otnK, 3-oxo-tetronate kinase (A6VKK5; experimental; PMID:27402745)
- Brucella melitensis biotype 1 (strain ATCC 23456 / CCUG 17765 / NCTC 10094 / 16M): otnK, 3-oxo-tetronate kinase (Q8YB10; experimental; PMID:27402745)
- Burkholderia multivorans (strain ATCC 17616 / 249): otnK, 3-oxo-tetronate kinase (A0A0H3KP73; experimental; PMID:27402745)
- Cupriavidus necator (strain ATCC 17699 / DSM 428 / KCTC 22496 / NCIMB 10442 / H16 / Stanier 337) (Ralstonia eutropha): otnK, 3-oxo-tetronate kinase (Q0KBC8; experimental; PMID:27402745)
- Haemophilus influenzae (strain ATCC 51907 / DSM 11121 / KW20 / Rd): otnK, 3-oxo-tetronate kinase (P44093; experimental; PMID:27402745)
- Methylobacterium radiotolerans (strain ATCC 27329 / DSM 1819 / JCM 2831 / NBRC 15690 / NCIMB 10815 / 0-1): otnK, 3-oxo-tetronate kinase (B1M1V6; experimental; PMID:27402745)
- Pectobacterium atrosepticum (strain SCRI 1043 / ATCC BAA-672) (Erwinia carotovora subsp. atroseptica): otnK, 3-oxo-tetronate kinase (Q6CZ25; experimental; PMID:27402745)
- Pseudomonas fluorescens (strain ATCC BAA-477 / NRRL B-23932 / Pf-5): otnK, 3-oxo-tetronate kinase (Q4KBD3; experimental; PMID:27402745)
- Pseudomonas savastanoi pv. phaseolicola (strain 1448A / Race 6) (Pseudomonas syringae pv. phaseolicola (strain 1448A / Race 6)): otnK, 3-oxo-tetronate kinase (Q48PB0; experimental; PMID:27402745)
- Escherichia coli (strain K12): otnK, 3-oxo-tetronate kinase (Q46889; by similarity)
- Salmonella typhimurium (strain LT2 / SGSC1412 / ATCC 700720): otnK, 3-oxo-tetronate kinase (Q8ZMG5; by similarity)

Literature: PMID:27402745
